Reaction: alpha-D-Glucose 1-phosphate + D-Gluconate <-> Phosphate + Cellobionic acid (SABIO-RK)
KEGG Reaction: R10832
MetaNetX Reaction: MNXR114147
Rhea Reaction: 11564 11566 11565 11567
MetaCyc Reaction: RXN-15204

Neurospora crassa: cellobionic acid phosphorylase (EC 2.4.1.321), NCU09425 (Q7S0S2). Source: Discovery of cellobionic acid phosphorylase in cellulolytic bacteria and fungi (PMID 24055472).
  - Phosphate + Cellobionic acid => alpha-D-Glucose 1-phosphate + D-Gluconate; rate law Sequential Bi Bi; recombinant; pH 7, 30 °C; Ki(Cellobionic acid) 0.0073 ± 0.003 M, Km(Cellobionic acid) 0.001 ± 0.0002 M, kcat 306 ± 15 s^-1, Km(Phosphate) 0.0001 ± 3e-05 M, concentration(Cellobionic acid) 0.0005 to 0.01 M, concentration(Phosphate) 0.0001 to 0.002 M, concentration(unknown compound) 2e-09 M
  - alpha-D-Glucose 1-phosphate + D-Gluconate => Phosphate + Cellobionic acid; rate law Michaelis-Menten; recombinant; pH 6.5, 30 °C; concentration(unknown compound) 9.9e-09 M, concentration(D-Gluconate) 0.0005 to 0.02 M, concentration(alpha-D-Glucose 1-phosphate) 0.01 M, Km(D-Gluconate) 0.0034 ± 0.0007 M, kcat 146 ± 12 s^-1
Xanthomonas campestris: cellobionic acid phosphorylase (EC 2.4.1.321), XCC4077 (Q8P3J4). Source: Discovery of cellobionic acid phosphorylase in cellulolytic bacteria and fungi (PMID 24055472).
  - alpha-D-Glucose 1-phosphate + D-Gluconate => Phosphate + Cellobionic acid; rate law Michaelis-Menten; recombinant; pH 6, 30 °C; kcat 173 ± 10 s^-1, concentration(unknown compound) 3.7e-09 M, Km(D-Gluconate) 0.002 ± 0.0004 M, kcat/Km(D-Gluconate) 8.7e+04 M^-1 s^-1, concentration(alpha-D-Glucose 1-phosphate) 0.01 M, concentration(D-Gluconate) 0.0005 to 0.02 M
  - alpha-D-Glucose 1-phosphate + D-Gluconate => Phosphate + Cellobionic acid; rate law Michaelis-Menten; recombinant; pH 6, 30 °C; concentration(alpha-D-Glucose 1-phosphate) 0.0003 to 0.005 M, kcat/Km(alpha-D-Glucose 1-phosphate) 6.05e+05 M^-1 s^-1, kcat 127 ± 7 s^-1, Km(alpha-D-Glucose 1-phosphate) 0.00021 ± 6e-05 M, concentration(D-Gluconate) 0.01 M, concentration(unknown compound) 3.7e-09 M
  - Cellobionic acid + Phosphate => alpha-D-Glucose 1-phosphate + D-Gluconate; rate law Sequential Bi Bi; recombinant; pH 7, 30 °C; Km(Phosphate) 0.00012 ± 2e-05 M, concentration(Cellobionic acid) 0.0005 to 0.01 M, concentration(Phosphate) 0.0001 to 0.002 M, concentration(unknown compound) 5.4e-08 M, Km(Cellobionic acid) 0.00019 ± 5e-05 M, kcat 114 ± 3 s^-1, Ki(Cellobionic acid) 0.00068 ± 0.0003 M